Interleukin 11-sIL11RA-IL-6ST receptor-ligand trans-signalling complex
Organism: Homo sapiens
Complex Portal accession: CPX-9721
Also called: IL11 Trans-signalling complex
Assembly: Heterohexamer

Trans-signalling cytokine-receptor complex that acts as an agonist to induce signalling in cells that do not express membrane-bound IL11RA (mIL11RA). IL11 binds to a soluble form of its specific receptor component, sIL11RA and recruits the ubiquitously expressed IL6ST to activate signalling via IL6ST's tyrosine residue Tyr-759 initiating the apoptotic MAPK (ERK) pathway, or to a lesser extent, the pro-survival STAT3 pathway. sIL11RA is formed either by proteolysis of mIL11RA by ADAM10 (O14672) at Arginine 355, or directly secreted from cells after alternative mRNA splicing. IL11 is produced by fibroblasts and epithelial cells in addition to various immune cell types. It is classically-associated with a regenerative role in megakaryocytopoiesis but has also been critically implicated in the tumourigenesis of gastrointestinal and epithelial cancers. The exact role of IL11 mediated trans-signalling is yet to be elucidated but it is thought that IL11 trans-signalling may drive disease conditions.

Properties: The hexameric signalling complex is formed in three steps, where IL11-IL11RA forms a binary complex that binds the first IL6ST molecule, resulting in a trimeric intermediate, after which, two trimers associate to complete complex formation. Initial complex formation between IL11:IL11RA is mediated through IL11's site-I, after which IL11 engages two molecules of IL6ST via site-II and site-III. IL6ST's membrane distal region, domains D1-D3 are involved in cytokine binding, while the membrane proximal regions, D4-D6 are responsible for correctly positioning the transmembrane and intracellular domains of the two IL6STs to orientate intracellularly bound JAKs for signalling.

Gene Ontology: receptor complex (GO:0043235); positive regulation of MAPK cascade (GO:0043410)

Components:
IL11 (Interleukin-11, UniProt P20809), 2 copies
IL6ST (Interleukin-6 receptor subunit beta, UniProt P40189), 2 copies
IL11RA processed chain (Interleukin-11 receptor subunit alpha, UniProt Q14626-PRO_0000450688), 2 copies

PDB structures: 6O4P
EMDB maps: EMD-27642
Evidence: physical interaction evidence used in manual assertion (ECO:0000353); wwpdb:8DPT
References: PMID 37985757, PMID 34689057, PMID 33262481, PMID 26876177